a 6-carboxy-2-demethylmenaquinol (cpd45223) in ModelSEED biochemistry

formula C16H14O4R, charge -1; SMILES *C/C(C)=C/Cc1cc(O)c2ccc(C(=O)[O-])cc2c1O

MetaCyc 6-carboxy-2-demethylmenaquinols

Formed in:
- 1,4-Dihydroxy-6-naphthoate + TRANS-POLYISOPRENYL-PP <=> PPi + H+ + a 6-carboxy-2-demethylmenaquinol (rxn58903)
Consumed in:
- H+ + a 6-carboxy-2-demethylmenaquinol <=> CO2 + Demethylmenaquinols (rxn60022)